Data on one enzyme class from the literature (BRENDA) (part 6 of 12)
Molecular weight in Rattus norvegicus: 38872 Da (x * 8148 (subunit NDUFA1) + x * 10845 (subunit NDUFA2) + x * 11482 (subunit NDUFA3) + x * 13412 (subunit NDUFA5) + x * 15224 (subunit NDUFA6) + x * 12500 (subunit NDUFA7) + x * 21966 (subunit NDUFA8) + x * 38872 (subunit NDUFA9) + x * 36843 (subunit NDUFA10) + x * 10124 (subunit NDUFAB1) + x * 8454 (subunit NDUFB2) + x * 11267 (subunit NDUFB3) + x * 15064 (subunit NDUFB4) + x * 16870 (subunit NDUFB5) + x * 15638 (subunit NDUFB6) + x * 16568 (subunit NDUFB7) + x * 18851 (subunit NDUFB8) + x * 21396 (subunit NDUFB9) + x * 20859 (subunit NDUFB10) + x * 14359 (subunit NDUFC2) + x * 76860 (subunit NDUFS1) + x * 49244 (subunit NDUFS2) + x * 26452 (subunit NDUFS3) + x * 15215 (subunit NDUFS4) + x * 12700 (subunit NDUFS5) + x * 10598 (subunit NDUFS6) + x * 20248 (subunit NDUFS7) + x * 20406 (subunit NDUFS8) + x * 48583 (subunit NDUFV1) + x * 23933 (subunit NDUFV2) + x * 8238 (subunit NDUFV3) + x * 36133 (subunit ND 1) + x * 38653 (subunit ND 2) + x * 13071 (subunit ND3) + x * 51783 (subunit N) [Schilling 2005]; 48583 Da (x * 8148 (subunit NDUFA1) + x * 10845 (subunit NDUFA2) + x * 11482 (subunit NDUFA3) + x * 13412 (subunit NDUFA5) + x * 15224 (subunit NDUFA6) + x * 12500 (subunit NDUFA7) + x * 21966 (subunit NDUFA8) + x * 38872 (subunit NDUFA9) + x * 36843 (subunit NDUFA10) + x * 10124 (subunit NDUFAB1) + x * 8454 (subunit NDUFB2) + x * 11267 (subunit NDUFB3) + x * 15064 (subunit NDUFB4) + x * 16870 (subunit NDUFB5) + x * 15638 (subunit NDUFB6) + x * 16568 (subunit NDUFB7) + x * 18851 (subunit NDUFB8) + x * 21396 (subunit NDUFB9) + x * 20859 (subunit NDUFB10) + x * 14359 (subunit NDUFC2) + x * 76860 (subunit NDUFS1) + x * 49244 (subunit NDUFS2) + x * 26452 (subunit NDUFS3) + x * 15215 (subunit NDUFS4) + x * 12700 (subunit NDUFS5) + x * 10598 (subunit NDUFS6) + x * 20248 (subunit NDUFS7) + x * 20406 (subunit NDUFS8) + x * 48583 (subunit NDUFV1) + x * 23933 (subunit NDUFV2) + x * 8238 (subunit NDUFV3) + x * 36133 (subunit ND 1) + x * 38653 (subunit ND 2) + x * 13071 (subunit ND3) + x * 51783 (subunit N) [Schilling 2005]; 49244 Da (x * 8148 (subunit NDUFA1) + x * 10845 (subunit NDUFA2) + x * 11482 (subunit NDUFA3) + x * 13412 (subunit NDUFA5) + x * 15224 (subunit NDUFA6) + x * 12500 (subunit NDUFA7) + x * 21966 (subunit NDUFA8) + x * 38872 (subunit NDUFA9) + x * 36843 (subunit NDUFA10) + x * 10124 (subunit NDUFAB1) + x * 8454 (subunit NDUFB2) + x * 11267 (subunit NDUFB3) + x * 15064 (subunit NDUFB4) + x * 16870 (subunit NDUFB5) + x * 15638 (subunit NDUFB6) + x * 16568 (subunit NDUFB7) + x * 18851 (subunit NDUFB8) + x * 21396 (subunit NDUFB9) + x * 20859 (subunit NDUFB10) + x * 14359 (subunit NDUFC2) + x * 76860 (subunit NDUFS1) + x * 49244 (subunit NDUFS2) + x * 26452 (subunit NDUFS3) + x * 15215 (subunit NDUFS4) + x * 12700 (subunit NDUFS5) + x * 10598 (subunit NDUFS6) + x * 20248 (subunit NDUFS7) + x * 20406 (subunit NDUFS8) + x * 48583 (subunit NDUFV1) + x * 23933 (subunit NDUFV2) + x * 8238 (subunit NDUFV3) + x * 36133 (subunit ND 1) + x * 38653 (subunit ND 2) + x * 13071 (subunit ND3) + x * 51783 (subunit N) [Schilling 2005]
Molecular weight in Rattus norvegicus: 51783 Da (x * 8148 (subunit NDUFA1) + x * 10845 (subunit NDUFA2) + x * 11482 (subunit NDUFA3) + x * 13412 (subunit NDUFA5) + x * 15224 (subunit NDUFA6) + x * 12500 (subunit NDUFA7) + x * 21966 (subunit NDUFA8) + x * 38872 (subunit NDUFA9) + x * 36843 (subunit NDUFA10) + x * 10124 (subunit NDUFAB1) + x * 8454 (subunit NDUFB2) + x * 11267 (subunit NDUFB3) + x * 15064 (subunit NDUFB4) + x * 16870 (subunit NDUFB5) + x * 15638 (subunit NDUFB6) + x * 16568 (subunit NDUFB7) + x * 18851 (subunit NDUFB8) + x * 21396 (subunit NDUFB9) + x * 20859 (subunit NDUFB10) + x * 14359 (subunit NDUFC2) + x * 76860 (subunit NDUFS1) + x * 49244 (subunit NDUFS2) + x * 26452 (subunit NDUFS3) + x * 15215 (subunit NDUFS4) + x * 12700 (subunit NDUFS5) + x * 10598 (subunit NDUFS6) + x * 20248 (subunit NDUFS7) + x * 20406 (subunit NDUFS8) + x * 48583 (subunit NDUFV1) + x * 23933 (subunit NDUFV2) + x * 8238 (subunit NDUFV3) + x * 36133 (subunit ND 1) + x * 38653 (subunit ND 2) + x * 13071 (subunit ND3) + x * 51783 (subunit N) [Schilling 2005]; 76860 Da (x * 8148 (subunit NDUFA1) + x * 10845 (subunit NDUFA2) + x * 11482 (subunit NDUFA3) + x * 13412 (subunit NDUFA5) + x * 15224 (subunit NDUFA6) + x * 12500 (subunit NDUFA7) + x * 21966 (subunit NDUFA8) + x * 38872 (subunit NDUFA9) + x * 36843 (subunit NDUFA10) + x * 10124 (subunit NDUFAB1) + x * 8454 (subunit NDUFB2) + x * 11267 (subunit NDUFB3) + x * 15064 (subunit NDUFB4) + x * 16870 (subunit NDUFB5) + x * 15638 (subunit NDUFB6) + x * 16568 (subunit NDUFB7) + x * 18851 (subunit NDUFB8) + x * 21396 (subunit NDUFB9) + x * 20859 (subunit NDUFB10) + x * 14359 (subunit NDUFC2) + x * 76860 (subunit NDUFS1) + x * 49244 (subunit NDUFS2) + x * 26452 (subunit NDUFS3) + x * 15215 (subunit NDUFS4) + x * 12700 (subunit NDUFS5) + x * 10598 (subunit NDUFS6) + x * 20248 (subunit NDUFS7) + x * 20406 (subunit NDUFS8) + x * 48583 (subunit NDUFV1) + x * 23933 (subunit NDUFV2) + x * 8238 (subunit NDUFV3) + x * 36133 (subunit ND 1) + x * 38653 (subunit ND 2) + x * 13071 (subunit ND3) + x * 51783 (subunit N) [Schilling 2005]; 700000 Da (about, sucrose density gradient centrifugation) [Schilling 2005]
pH range in Rattus norvegicus: production of superoxide by complex I during reverse electron transport is at least 3fold more sensitive to the pH gradient than to the membrane potential [Lambert 2004a]
pI in Rattus norvegicus: 3.84 (subunit ND 6, calculation from nucleotide sequence) [Schilling 2005]; 4.48 (subunit NDUFB2, calculation from nucleotide sequence) [Schilling 2005]; 4.5 (subunit ND 3, calculation from nucleotide sequence) [Schilling 2005]; 4.6 (subunit ESSS, calculation from nucleotide sequence) [Schilling 2005]; 4.71 (subunit NDUFAB1, calculation from nucleotide sequence) [Schilling 2005]; 4.92 (subunit NDUFB8, calculation from nucleotide sequence) [Schilling 2005]; 5.07 (subunit NDUFV2, calculation from nucleotide sequence) [Schilling 2005]; 5.1 (subunit NDUFS8, calculation from nucleotide sequence) [Schilling 2005]; 5.28 (subunit NDUFS1, calculation from nucleotide sequence) [Schilling 2005]; 5.43 (subunit ND 4L, calculation from nucleotide sequence) [Schilling 2005]; 5.55 (subunit NDUFS3, calculation from nucleotide sequence) [Schilling 2005]; 5.95 (subunit NDUFS2, calculation from nucleotide sequence) [Schilling 2005]; 5.96 (subunit NDUFA10, calculation from nucleotide sequence) [Schilling 2005]; 6.25 (subunit NDUFV3, calculation from nucleotide sequence) [Schilling 2005]; 6.31 (subunit NDUFB5, calculation from nucleotide sequence) [Schilling 2005]; 6.42 (subunit ND 1, calculation from nucleotide sequence) [Schilling 2005]; 6.84 (subunit NDUFA5, calculation from nucleotide sequence) [Schilling 2005]; 7.53 (subunit NDUFV1, calculation from nucleotide sequence) [Schilling 2005]; 7.57 (subunit NDUFB10, calculation from nucleotide sequence) [Schilling 2005]; 7.68 (subunit NDUFB9, calculation from nucleotide sequence) [Schilling 2005]; 7.93 (subunit NDUFS6, calculation from nucleotide sequence) [Schilling 2005]; 8.3 (subunit B14.7, calculation from nucleotide sequence) [Schilling 2005]; 8.39 (subunit NDUFA8, calculation from nucleotide sequence) [Schilling 2005]; 8.69 (subunit NDUFB7, calculation from nucleotide sequence) [Schilling 2005]; 9 (subunit NDUFA3, calculation from nucleotide sequence) [Schilling 2005]; 9.01 (subunit NDUFB3, calculation from nucleotide sequence) [Schilling 2005]; 9.1 (subunit NDUFS5, calculation from nucleotide sequence) [Schilling 2005]; 9.34 (subunit ND 5, calculation from nucleotide sequence) [Schilling 2005]; 9.41 (subunit NDUFC2, calculation from nucleotide sequence) [Schilling 2005]; 9.45 (subunit ND 4, calculation from nucleotide sequence) [Schilling 2005]; 9.47 (subunit B16.6, calculation from nucleotide sequence) [Schilling 2005]; 9.51 (subunit NDUFA1, calculation from nucleotide sequence) [Schilling 2005]; 9.64 (subunit NDUFA9, calculation from nucleotide sequence) [Schilling 2005]
pI in Rattus norvegicus: 9.65 (subunit NDUFS4, calculation from nucleotide sequence) [Schilling 2005]; 9.71 (subunit NDUFS7, calculation from nucleotide sequence) [Schilling 2005]; 9.75 (subunit NDUFA2, calculation from nucleotide sequence) [Schilling 2005]; 9.82 (subunit ND 2, calculation from nucleotide sequence) [Schilling 2005]; 9.82 (subunit NDUFB4, calculation from nucleotide sequence) [Schilling 2005]; 10.04 (subunit NDUFB6, calculation from nucleotide sequence) [Schilling 2005]; 10.15 (subunit NDUFA6, calculation from nucleotide sequence) [Schilling 2005]; 10.3 (subunit B17.2, calculation from nucleotide sequence) [Schilling 2005]; 10.48 (subunit NDUFA7, calculation from nucleotide sequence) [Schilling 2005]
Application in Rattus norvegicus: medicine (the doxorubicin-inhibited NADH-quinone-reductase may provide a target for the anthracycline antitumor agents) [Kim 2002]; crucial role for mitochondrial nitric oxide synthase in oxidative stress caused by mitochondrial complex I inactivation [Parihar 2008]; drug development (carvedilol exerts its protective antioxidant action both by a direct antioxidant effect and by a preconditioning-like mechanism, via inhibition of mitochondrial complex I) [Sgobbo 2007]; medicine (inhibition of complex I may elicit enhanced formation of reactive oxygen species and contribute thus to neuronal injury) [Folbergrova 2007]; medicine (radiolabeled MC-I inhibitors as potential myocardial perfusion imaging agents) [Radeke 2007]; medicine (partial inhibition of mitochondrial respiratory complex I by rotenone reproduces aspects of Parkinsons disease in rodents. Cell vulnerability in the rotenone model of partial complex I deficiency is primarily determined by spare respiratory capacity rather than oxidative stress) [Yadava 2007]; medicine (enzymes activated by DNA damage, e.g. mediated by complex I inhibition, are an important feature in the process of neuronal apoptosis) [Alvira 2007]; two variants of the mitochondrial complex I subunit NDUFA10. A D/N substitution at position 120 resulting from a 353A/G transition in the coding gene is the biochemical difference between the two most abundant NDUFA10 isoforms [Munoz 2008]; medicine (in rats subjected to left descending artery occlusion followed by reperfusion, treatment with 3,4-dihydroxyl-phenyl lactic acid ameliorates myocardial structure and function disorder, blunts the impairment of Complex I activity and mitochondrial function after ischemia/reperfusion. 3,4-Dihydroxyl-phenyl lactic acid DLA is able to prevent ischemia/reperfusion-induced decrease in NDUFA10 expression, improve complex I activity and mitochondrial function, eventually attenuate cardiac structure and function injury after ischemia/reperfusion) [Yang 2015]
Substrates and products in Mus musculus: 2 ferricytochrome c + NADH -> 2 ferrocytochrome c + NAD+ + H+ [Tarasiuk 2005]; NADH + ferricytochrome c -> NAD+ + H+ + ferrocytochrome c [Tarasiuk 2005]; NADH + ubiquinone -> NAD+ + ubiquinol [Gabaldon 2005]; NADH + coenzyme Q1 + H+ -> NAD+ + reduced coenzyme Q1 [Zmijewski 2008]; decyl-ubiquinone + NADH + H+ -> decyl-ubiquinol + NAD+ [Coe 2007]; ubiquinone + NADH + H+ -> ubiquinol + NAD+ [Li 2007]
Cofactors in Mus musculus: NADH [Tarasiuk 2005, Gabaldon 2005]
Inhibitors (-) in Mus musculus: metformin (inhibits complex I activity, associated with LPS-induced neutrophil activation. Metformin prevents LPS-induced acute lung injury) [Zmijewski 2008]; rotenone (inhibits complex I, which is associated with increased ROS generation, LPS-induced nuclear translocation of NF-kappaB and cytokine production in neutrophils. Rotenone pretreatment attenuates LPS-induced acute lung injury) [Zmijewski 2008]; flutamide (inhibits complex I of the electron transport chain to a greater extent than a nitro to cyano analogue of flutamide. As compared to the nitro to cyano analogue of flutamide, the nitroaromatic group of flutamide enhances cytotoxicity to hepatocytes, likely through mechanisms involving mitochondrial dysfunction and ATP depletion that include complex I inhibition) [Coe 2007]; rotenone (is a more potent inhibitor of complex I than flutamide. Inhibits complex I of the electron transport chain to a greater extent than a nitro to cyano analogue of flutamide) [Coe 2007]; mouse cell lines with suppressed expression of the nuclearly encoded subunit 4 of complex IV associated with a loss of assembly of complex IV show significantly reduced level of assembled complex I and activity, whereas levels and activity of complex III are normal or up-regulated [Li 2007]; rotenone (completely obstructs electron transfer through complex I) [Li 2007]; 1-methyl-4-phenylpyridinium (complex I inhibitor, which has no effect on mediobasal hypothalamic tuberoinfundibular dopamine neurons, but significantly increases the percentage of apoptag immunoreactive neurons in midbrain primary nigrostriatal dopamine and mesolimbic dopamine cultures) [Behrouz 2007]; rotenone (complex I inhibitor, which has no effect on mediobasal hypothalamic tuberoinfundibular dopamine neurons, but significantly increases the percentage of apoptag immunoreactive neurons in midbrain primary nigrostriatal dopamine and mesolimbic dopamine cultures) [Behrouz 2007]
IC50 in Mus musculus: 0.15 mM for flutamide [Coe 2007]
KM in Mus musculus: 0.036 mM for ferricytochrome c (in the presence of 0.1 mM daunorubicin) [Tarasiuk 2005]; 0.0571 mM for ferricytochrome c (in the presence of 0.1 mM mitoxantrone) [Tarasiuk 2005]; 0.0684 mM for ferricytochrome c (in the presence of 0.1 mM ametantrone) [Tarasiuk 2005]
Localisation in Mus musculus: mitochondrion [Schilling 2005, Tarasiuk 2005, Zmijewski 2008, Coe 2007, Li 2007, Behrouz 2007]
Source tissue in Mus musculus: brain [Schilling 2005]; heart [Schilling 2005]; bone marrow [Zmijewski 2008]; liver [Zmijewski 2008]; lung [Zmijewski 2008]; neutrophil [Zmijewski 2008]; TAMH cell (TGFalpha-transfected mouse hepatocyte cell line) [Coe 2007]; A-9 cell [Li 2007]; neuron (from mediobasal hypothalamus and midbrain) [Behrouz 2007]
Subunits in Mus musculus: x * 8139 (subunit NDUFA1) + x * 10916 (subunit NDUFA2) + x * 9331 (subunit NDUFA3) + x * 9327 (subunit NDUFA4) + x * 13360 (subunit NDUFA5) + x * 15283 (subunit NDUFA6) + x * 12576 (subunit NDUFA7) + x * 19992 (subunit NDUFA8) + x * 38810 (subunit NDUFA9) + x * 36947 (subunit NDUFA10) + x * 10130 (subunit NDUFAB1) + x * 6996 (subunit NDUFB1) + x * 8491 (subunit NDUFB2) + x * 11690 (subunit NDUFB3) + x * 15081 (subunit NDUFB4) + x * 16858 (subunit NDUFB5) + x * 15515 (subunit NDUFB6) + x * 16331 (subunit NDUFB7) + x * 18816 (subunit NDUFB8) + x * 21984 (subunit NDUFB9) + x * 21024 (subunit NDUFB10) + x * 5753 (subunit NDUFC1) + x * 14322 (subunit NDUFC2) + x * 77183 (subunit NDUFS1) + x * 49230 (subunit NDUFS2) + x * 26479 (subunit NDUFS3) + x * 15356 (subunit NDUFS4) + x * 12648 (subunit NDUFS5) + x * 10777 (subunit NDUFS6) + x * 20280 (subunit NDUFS7) + x * 20442 (subunit NDUFS8) + x * 48626 (subunit NDUFV1) + x * 23847 (subunit NDUFV2) + x * 8028 (subunit NDUFV3) + x * 35651 (subunit ND 1) + x * 38764 (subunit ND 2) + x * 13091 (subunit ND3) + x * 51881 (subunit ND 4) + x * 68375 (subunit ND 5) + x * 18626 (subunit ND 6) + x * 10493 (subunit ND 4L) + x * 16860 (subunit B16.6) + x * 15115 (subunit B14.7) + x * 17374 (subunit B17.2) + x * 14343 (subunit ESSS), calculation from nucleotide sequence [Schilling 2005]
Molecular weight in Mus musculus: 5753 Da (x * 8139 (subunit NDUFA1) + x * 10916 (subunit NDUFA2) + x * 9331 (subunit NDUFA3) + x * 9327 (subunit NDUFA4) + x * 13360 (subunit NDUFA5) + x * 15283 (subunit NDUFA6) + x * 12576 (subunit NDUFA7) + x * 19992 (subunit NDUFA8) + x * 38810 (subunit NDUFA9) + x * 36947 (subunit NDUFA10) + x * 10130 (subunit NDUFAB1) + x * 6996 (subunit NDUFB1) + x * 8491 (subunit NDUFB2) + x * 11690 (subunit NDUFB3) + x * 15081 (subunit NDUFB4) + x * 16858 (subunit NDUFB5) + x * 15515 (subunit NDUFB6) + x * 16331 (subunit NDUFB7) + x * 18816 (subunit NDUFB8) + x * 21984 (subunit NDUFB9) + x * 21024 (subunit NDUFB10) + x * 5753 (subunit NDUFC1) + x * 14322 (subunit NDUFC2) + x * 77183 (subunit NDUFS1) + x * 49230 (subunit NDUFS2) + x * 26479 (subunit NDUFS3) + x * 15356 (subunit NDUFS4) + x * 12648 (subunit NDUFS5) + x * 10777 (subunit NDUFS6) + x * 20280 (subunit NDUFS7) + x * 20442 (subunit NDUFS8) + x * 48626 (subunit NDUFV1) + x * 23847 (subunit NDUFV2) + x * 8028 (subunit NDUFV3) + x * 35651 (subuni) [Schilling 2005]; 6996 Da (x * 8139 (subunit NDUFA1) + x * 10916 (subunit NDUFA2) + x * 9331 (subunit NDUFA3) + x * 9327 (subunit NDUFA4) + x * 13360 (subunit NDUFA5) + x * 15283 (subunit NDUFA6) + x * 12576 (subunit NDUFA7) + x * 19992 (subunit NDUFA8) + x * 38810 (subunit NDUFA9) + x * 36947 (subunit NDUFA10) + x * 10130 (subunit NDUFAB1) + x * 6996 (subunit NDUFB1) + x * 8491 (subunit NDUFB2) + x * 11690 (subunit NDUFB3) + x * 15081 (subunit NDUFB4) + x * 16858 (subunit NDUFB5) + x * 15515 (subunit NDUFB6) + x * 16331 (subunit NDUFB7) + x * 18816 (subunit NDUFB8) + x * 21984 (subunit NDUFB9) + x * 21024 (subunit NDUFB10) + x * 5753 (subunit NDUFC1) + x * 14322 (subunit NDUFC2) + x * 77183 (subunit NDUFS1) + x * 49230 (subunit NDUFS2) + x * 26479 (subunit NDUFS3) + x * 15356 (subunit NDUFS4) + x * 12648 (subunit NDUFS5) + x * 10777 (subunit NDUFS6) + x * 20280 (subunit NDUFS7) + x * 20442 (subunit NDUFS8) + x * 48626 (subunit NDUFV1) + x * 23847 (subunit NDUFV2) + x * 8028 (subunit NDUFV3) + x * 35651 (subuni) [Schilling 2005]; 8028 Da (x * 8139 (subunit NDUFA1) + x * 10916 (subunit NDUFA2) + x * 9331 (subunit NDUFA3) + x * 9327 (subunit NDUFA4) + x * 13360 (subunit NDUFA5) + x * 15283 (subunit NDUFA6) + x * 12576 (subunit NDUFA7) + x * 19992 (subunit NDUFA8) + x * 38810 (subunit NDUFA9) + x * 36947 (subunit NDUFA10) + x * 10130 (subunit NDUFAB1) + x * 6996 (subunit NDUFB1) + x * 8491 (subunit NDUFB2) + x * 11690 (subunit NDUFB3) + x * 15081 (subunit NDUFB4) + x * 16858 (subunit NDUFB5) + x * 15515 (subunit NDUFB6) + x * 16331 (subunit NDUFB7) + x * 18816 (subunit NDUFB8) + x * 21984 (subunit NDUFB9) + x * 21024 (subunit NDUFB10) + x * 5753 (subunit NDUFC1) + x * 14322 (subunit NDUFC2) + x * 77183 (subunit NDUFS1) + x * 49230 (subunit NDUFS2) + x * 26479 (subunit NDUFS3) + x * 15356 (subunit NDUFS4) + x * 12648 (subunit NDUFS5) + x * 10777 (subunit NDUFS6) + x * 20280 (subunit NDUFS7) + x * 20442 (subunit NDUFS8) + x * 48626 (subunit NDUFV1) + x * 23847 (subunit NDUFV2) + x * 8028 (subunit NDUFV3) + x * 35651 (subuni) [Schilling 2005]
Molecular weight in Mus musculus: 8139 Da (x * 8139 (subunit NDUFA1) + x * 10916 (subunit NDUFA2) + x * 9331 (subunit NDUFA3) + x * 9327 (subunit NDUFA4) + x * 13360 (subunit NDUFA5) + x * 15283 (subunit NDUFA6) + x * 12576 (subunit NDUFA7) + x * 19992 (subunit NDUFA8) + x * 38810 (subunit NDUFA9) + x * 36947 (subunit NDUFA10) + x * 10130 (subunit NDUFAB1) + x * 6996 (subunit NDUFB1) + x * 8491 (subunit NDUFB2) + x * 11690 (subunit NDUFB3) + x * 15081 (subunit NDUFB4) + x * 16858 (subunit NDUFB5) + x * 15515 (subunit NDUFB6) + x * 16331 (subunit NDUFB7) + x * 18816 (subunit NDUFB8) + x * 21984 (subunit NDUFB9) + x * 21024 (subunit NDUFB10) + x * 5753 (subunit NDUFC1) + x * 14322 (subunit NDUFC2) + x * 77183 (subunit NDUFS1) + x * 49230 (subunit NDUFS2) + x * 26479 (subunit NDUFS3) + x * 15356 (subunit NDUFS4) + x * 12648 (subunit NDUFS5) + x * 10777 (subunit NDUFS6) + x * 20280 (subunit NDUFS7) + x * 20442 (subunit NDUFS8) + x * 48626 (subunit NDUFV1) + x * 23847 (subunit NDUFV2) + x * 8028 (subunit NDUFV3) + x * 35651 (subuni) [Schilling 2005]; 8491 Da (x * 8139 (subunit NDUFA1) + x * 10916 (subunit NDUFA2) + x * 9331 (subunit NDUFA3) + x * 9327 (subunit NDUFA4) + x * 13360 (subunit NDUFA5) + x * 15283 (subunit NDUFA6) + x * 12576 (subunit NDUFA7) + x * 19992 (subunit NDUFA8) + x * 38810 (subunit NDUFA9) + x * 36947 (subunit NDUFA10) + x * 10130 (subunit NDUFAB1) + x * 6996 (subunit NDUFB1) + x * 8491 (subunit NDUFB2) + x * 11690 (subunit NDUFB3) + x * 15081 (subunit NDUFB4) + x * 16858 (subunit NDUFB5) + x * 15515 (subunit NDUFB6) + x * 16331 (subunit NDUFB7) + x * 18816 (subunit NDUFB8) + x * 21984 (subunit NDUFB9) + x * 21024 (subunit NDUFB10) + x * 5753 (subunit NDUFC1) + x * 14322 (subunit NDUFC2) + x * 77183 (subunit NDUFS1) + x * 49230 (subunit NDUFS2) + x * 26479 (subunit NDUFS3) + x * 15356 (subunit NDUFS4) + x * 12648 (subunit NDUFS5) + x * 10777 (subunit NDUFS6) + x * 20280 (subunit NDUFS7) + x * 20442 (subunit NDUFS8) + x * 48626 (subunit NDUFV1) + x * 23847 (subunit NDUFV2) + x * 8028 (subunit NDUFV3) + x * 35651 (subuni) [Schilling 2005]; 9327 Da (x * 8139 (subunit NDUFA1) + x * 10916 (subunit NDUFA2) + x * 9331 (subunit NDUFA3) + x * 9327 (subunit NDUFA4) + x * 13360 (subunit NDUFA5) + x * 15283 (subunit NDUFA6) + x * 12576 (subunit NDUFA7) + x * 19992 (subunit NDUFA8) + x * 38810 (subunit NDUFA9) + x * 36947 (subunit NDUFA10) + x * 10130 (subunit NDUFAB1) + x * 6996 (subunit NDUFB1) + x * 8491 (subunit NDUFB2) + x * 11690 (subunit NDUFB3) + x * 15081 (subunit NDUFB4) + x * 16858 (subunit NDUFB5) + x * 15515 (subunit NDUFB6) + x * 16331 (subunit NDUFB7) + x * 18816 (subunit NDUFB8) + x * 21984 (subunit NDUFB9) + x * 21024 (subunit NDUFB10) + x * 5753 (subunit NDUFC1) + x * 14322 (subunit NDUFC2) + x * 77183 (subunit NDUFS1) + x * 49230 (subunit NDUFS2) + x * 26479 (subunit NDUFS3) + x * 15356 (subunit NDUFS4) + x * 12648 (subunit NDUFS5) + x * 10777 (subunit NDUFS6) + x * 20280 (subunit NDUFS7) + x * 20442 (subunit NDUFS8) + x * 48626 (subunit NDUFV1) + x * 23847 (subunit NDUFV2) + x * 8028 (subunit NDUFV3) + x * 35651 (subuni) [Schilling 2005]
Molecular weight in Mus musculus: 9331 Da (x * 8139 (subunit NDUFA1) + x * 10916 (subunit NDUFA2) + x * 9331 (subunit NDUFA3) + x * 9327 (subunit NDUFA4) + x * 13360 (subunit NDUFA5) + x * 15283 (subunit NDUFA6) + x * 12576 (subunit NDUFA7) + x * 19992 (subunit NDUFA8) + x * 38810 (subunit NDUFA9) + x * 36947 (subunit NDUFA10) + x * 10130 (subunit NDUFAB1) + x * 6996 (subunit NDUFB1) + x * 8491 (subunit NDUFB2) + x * 11690 (subunit NDUFB3) + x * 15081 (subunit NDUFB4) + x * 16858 (subunit NDUFB5) + x * 15515 (subunit NDUFB6) + x * 16331 (subunit NDUFB7) + x * 18816 (subunit NDUFB8) + x * 21984 (subunit NDUFB9) + x * 21024 (subunit NDUFB10) + x * 5753 (subunit NDUFC1) + x * 14322 (subunit NDUFC2) + x * 77183 (subunit NDUFS1) + x * 49230 (subunit NDUFS2) + x * 26479 (subunit NDUFS3) + x * 15356 (subunit NDUFS4) + x * 12648 (subunit NDUFS5) + x * 10777 (subunit NDUFS6) + x * 20280 (subunit NDUFS7) + x * 20442 (subunit NDUFS8) + x * 48626 (subunit NDUFV1) + x * 23847 (subunit NDUFV2) + x * 8028 (subunit NDUFV3) + x * 35651 (subuni) [Schilling 2005]; 10130 Da (x * 8139 (subunit NDUFA1) + x * 10916 (subunit NDUFA2) + x * 9331 (subunit NDUFA3) + x * 9327 (subunit NDUFA4) + x * 13360 (subunit NDUFA5) + x * 15283 (subunit NDUFA6) + x * 12576 (subunit NDUFA7) + x * 19992 (subunit NDUFA8) + x * 38810 (subunit NDUFA9) + x * 36947 (subunit NDUFA10) + x * 10130 (subunit NDUFAB1) + x * 6996 (subunit NDUFB1) + x * 8491 (subunit NDUFB2) + x * 11690 (subunit NDUFB3) + x * 15081 (subunit NDUFB4) + x * 16858 (subunit NDUFB5) + x * 15515 (subunit NDUFB6) + x * 16331 (subunit NDUFB7) + x * 18816 (subunit NDUFB8) + x * 21984 (subunit NDUFB9) + x * 21024 (subunit NDUFB10) + x * 5753 (subunit NDUFC1) + x * 14322 (subunit NDUFC2) + x * 77183 (subunit NDUFS1) + x * 49230 (subunit NDUFS2) + x * 26479 (subunit NDUFS3) + x * 15356 (subunit NDUFS4) + x * 12648 (subunit NDUFS5) + x * 10777 (subunit NDUFS6) + x * 20280 (subunit NDUFS7) + x * 20442 (subunit NDUFS8) + x * 48626 (subunit NDUFV1) + x * 23847 (subunit NDUFV2) + x * 8028 (subunit NDUFV3) + x * 35651 (subuni) [Schilling 2005]; 10777 Da (x * 8139 (subunit NDUFA1) + x * 10916 (subunit NDUFA2) + x * 9331 (subunit NDUFA3) + x * 9327 (subunit NDUFA4) + x * 13360 (subunit NDUFA5) + x * 15283 (subunit NDUFA6) + x * 12576 (subunit NDUFA7) + x * 19992 (subunit NDUFA8) + x * 38810 (subunit NDUFA9) + x * 36947 (subunit NDUFA10) + x * 10130 (subunit NDUFAB1) + x * 6996 (subunit NDUFB1) + x * 8491 (subunit NDUFB2) + x * 11690 (subunit NDUFB3) + x * 15081 (subunit NDUFB4) + x * 16858 (subunit NDUFB5) + x * 15515 (subunit NDUFB6) + x * 16331 (subunit NDUFB7) + x * 18816 (subunit NDUFB8) + x * 21984 (subunit NDUFB9) + x * 21024 (subunit NDUFB10) + x * 5753 (subunit NDUFC1) + x * 14322 (subunit NDUFC2) + x * 77183 (subunit NDUFS1) + x * 49230 (subunit NDUFS2) + x * 26479 (subunit NDUFS3) + x * 15356 (subunit NDUFS4) + x * 12648 (subunit NDUFS5) + x * 10777 (subunit NDUFS6) + x * 20280 (subunit NDUFS7) + x * 20442 (subunit NDUFS8) + x * 48626 (subunit NDUFV1) + x * 23847 (subunit NDUFV2) + x * 8028 (subunit NDUFV3) + x * 35651 (subuni) [Schilling 2005]
Molecular weight in Mus musculus: 10916 Da (x * 8139 (subunit NDUFA1) + x * 10916 (subunit NDUFA2) + x * 9331 (subunit NDUFA3) + x * 9327 (subunit NDUFA4) + x * 13360 (subunit NDUFA5) + x * 15283 (subunit NDUFA6) + x * 12576 (subunit NDUFA7) + x * 19992 (subunit NDUFA8) + x * 38810 (subunit NDUFA9) + x * 36947 (subunit NDUFA10) + x * 10130 (subunit NDUFAB1) + x * 6996 (subunit NDUFB1) + x * 8491 (subunit NDUFB2) + x * 11690 (subunit NDUFB3) + x * 15081 (subunit NDUFB4) + x * 16858 (subunit NDUFB5) + x * 15515 (subunit NDUFB6) + x * 16331 (subunit NDUFB7) + x * 18816 (subunit NDUFB8) + x * 21984 (subunit NDUFB9) + x * 21024 (subunit NDUFB10) + x * 5753 (subunit NDUFC1) + x * 14322 (subunit NDUFC2) + x * 77183 (subunit NDUFS1) + x * 49230 (subunit NDUFS2) + x * 26479 (subunit NDUFS3) + x * 15356 (subunit NDUFS4) + x * 12648 (subunit NDUFS5) + x * 10777 (subunit NDUFS6) + x * 20280 (subunit NDUFS7) + x * 20442 (subunit NDUFS8) + x * 48626 (subunit NDUFV1) + x * 23847 (subunit NDUFV2) + x * 8028 (subunit NDUFV3) + x * 35651 (subuni) [Schilling 2005]; 11690 Da (x * 8139 (subunit NDUFA1) + x * 10916 (subunit NDUFA2) + x * 9331 (subunit NDUFA3) + x * 9327 (subunit NDUFA4) + x * 13360 (subunit NDUFA5) + x * 15283 (subunit NDUFA6) + x * 12576 (subunit NDUFA7) + x * 19992 (subunit NDUFA8) + x * 38810 (subunit NDUFA9) + x * 36947 (subunit NDUFA10) + x * 10130 (subunit NDUFAB1) + x * 6996 (subunit NDUFB1) + x * 8491 (subunit NDUFB2) + x * 11690 (subunit NDUFB3) + x * 15081 (subunit NDUFB4) + x * 16858 (subunit NDUFB5) + x * 15515 (subunit NDUFB6) + x * 16331 (subunit NDUFB7) + x * 18816 (subunit NDUFB8) + x * 21984 (subunit NDUFB9) + x * 21024 (subunit NDUFB10) + x * 5753 (subunit NDUFC1) + x * 14322 (subunit NDUFC2) + x * 77183 (subunit NDUFS1) + x * 49230 (subunit NDUFS2) + x * 26479 (subunit NDUFS3) + x * 15356 (subunit NDUFS4) + x * 12648 (subunit NDUFS5) + x * 10777 (subunit NDUFS6) + x * 20280 (subunit NDUFS7) + x * 20442 (subunit NDUFS8) + x * 48626 (subunit NDUFV1) + x * 23847 (subunit NDUFV2) + x * 8028 (subunit NDUFV3) + x * 35651 (subuni) [Schilling 2005]; 12576 Da (x * 8139 (subunit NDUFA1) + x * 10916 (subunit NDUFA2) + x * 9331 (subunit NDUFA3) + x * 9327 (subunit NDUFA4) + x * 13360 (subunit NDUFA5) + x * 15283 (subunit NDUFA6) + x * 12576 (subunit NDUFA7) + x * 19992 (subunit NDUFA8) + x * 38810 (subunit NDUFA9) + x * 36947 (subunit NDUFA10) + x * 10130 (subunit NDUFAB1) + x * 6996 (subunit NDUFB1) + x * 8491 (subunit NDUFB2) + x * 11690 (subunit NDUFB3) + x * 15081 (subunit NDUFB4) + x * 16858 (subunit NDUFB5) + x * 15515 (subunit NDUFB6) + x * 16331 (subunit NDUFB7) + x * 18816 (subunit NDUFB8) + x * 21984 (subunit NDUFB9) + x * 21024 (subunit NDUFB10) + x * 5753 (subunit NDUFC1) + x * 14322 (subunit NDUFC2) + x * 77183 (subunit NDUFS1) + x * 49230 (subunit NDUFS2) + x * 26479 (subunit NDUFS3) + x * 15356 (subunit NDUFS4) + x * 12648 (subunit NDUFS5) + x * 10777 (subunit NDUFS6) + x * 20280 (subunit NDUFS7) + x * 20442 (subunit NDUFS8) + x * 48626 (subunit NDUFV1) + x * 23847 (subunit NDUFV2) + x * 8028 (subunit NDUFV3) + x * 35651 (subuni) [Schilling 2005]

Enzyme: EC 7.1.1.2: NADH:ubiquinone reductase (H+-translocating).
Names used in Rattus norvegicus: NADH-quinone (NADH-ferricyanide) reductase [Kim 2002]; complex I [Lambert 2004a, Lambert 2004b, Schilling 2005, Matsuzaki 2007, Sgobbo 2007, Lambert 2008, Folbergrova 2007, Radeke 2007, Calabrese 2007, Yadava 2007, Alvira 2007, Munoz 2008]; NADH:ubiquinone oxidoreductase [Lambert 2004a, Lambert 2004b, Gostimskaya 2006]; NADH dehydrogenase [Schilling 2005]; respiratory complex I [Gostimskaya 2006]; RCC-I [Parihar 2008]; respiratory chain complex I [Parihar 2008]; NADH-CoQ oxidoreductase [Sgobbo 2007]; NADH-ubiquinone oxidoreductase [Folbergrova 2007, Yadava 2007]; MC-I [Radeke 2007]; NADH-CoQ1 reductase [Calabrese 2007]; nicotinamide adenine dinucleotide-ubiquinone oxidoreductase [Yadava 2007]; NADH dehydrogenase [ubiquinone] 1 (alpha subcomplex subunit 10) [Yang 2015]; Ndufa10 [Yang 2015]
Protein in Mus musculus: studied in [Schilling 2005, Tarasiuk 2005, Gabaldon 2005, Coe 2007, Li 2007]; male C57BL/6 mice [Zmijewski 2008]; C57/Bl mice [Behrouz 2007]

References:
[Kim 2002] Kim, C.; Crane, F.L.; Faulk, W.P.; Morre, D.J. Purification and characterization of a doxorubicin-inhibited NADH-quinone (NADH-ferricyanide) reductase from rat liver plasma membranes (2002), J. Biol. Chem., 277, 16441-16447.
[Lambert 2004a] Lambert, A.J.; Brand, M.D. Superoxide production by NADH:ubiquinone oxidoreductase (complex I) depends on the pH gradient across the mitochondrial inner membrane (2004), Biochem. J., 382, 511-517.
[Lambert 2004b] Lambert, A.J.; Brand, M.D. Inhibitors of the quinone-binding site allow rapid superoxide production from mitochondrial NADH:ubiquinone oxidoreductase (complex I) (2004), J. Biol. Chem., 279, 39414-39420.
[Schilling 2005] Schilling, B.; Srinivas, B.M.M.; Row, R.H.; Murray, J.; Cusack, M.P.; Capaldi, R.A.; Freed, C.R.; Prasad, K.N.; Andersen, J.K.; Gibson, B.W. Rapid purification and mass spectrometric characterization of mitochondrial NADH dehydrogenase (complex I) from rodent brain and a dopaminergic neuronal cell line (2005), Mol. Cell. Proteomics, 4, 84-96.
[Gostimskaya 2006] Gostimskaya, I.S.; Cecchini, G.; Vinogradov, A.D. Topography and chemical reactivity of the active-inactive transition-sensitive SH-group in the mitochondrial NADH:ubiquinone oxidoreductase (Complex I) (2006), Biochim. Biophys. Acta, 1757, 1155-1161.
[Tarasiuk 2005] Tarasiuk, J.; Mazerski, J.; Tkaczyk-Gobis, K.; Borowski, E. Molecular basis of the low activity of antitumor anthracenediones, mitoxantrone and ametantrone, in oxygen radical generation catalyzed by NADH dehydrogenase. Enzymatic and molecular modelling studies (2005), Eur. J. Med. Chem., 40, 321-328.
[Gabaldon 2005] Gabaldon, T.; Rainey, D.; Huynen, M.A. Tracing the evolution of a large protein complex in the eukaryotes, NADH:ubiquinone oxidoreductase (Complex I) (2005), J. Mol. Biol., 348, 857-870.
[Zmijewski 2008] Zmijewski, J.W.; Lorne, E.; Zhao, X.; Tsuruta, Y.; Sha, Y.; Liu, G.; Siegal, G.P.; Abraham, E. Mitochondrial respiratory complex I regulates neutrophil activation and severity of lung injury (2008), Am. J. Respir. Crit. Care Med., 178, 168-179.
[Parihar 2008] Parihar, M.S.; Parihar, A.; Villamena, F.A.; Vaccaro, P.S.; Ghafourifar, P. Inactivation of mitochondrial respiratory chain complex I leads mitochondrial nitric oxide synthase to become pro-oxidative (2008), Biochem. Biophys. Res. Commun., 367, 761-767.
[Matsuzaki 2007] Matsuzaki, S.; Szweda, L.I. Inhibition of complex I by Ca2+ reduces electron transport activity and the rate of superoxide anion production in cardiac submitochondrial particles (2007), Biochemistry, 46, 1350-1357.
[Sgobbo 2007] Sgobbo, P.; Pacelli, C.; Grattagliano, I.; Villani, G.; Cocco, T. Carvedilol inhibits mitochondrial complex I and induces resistance to H2O2 -mediated oxidative insult in H9C2 myocardial cells (2007), Biochim. Biophys. Acta, 1767, 222-232.
[Lambert 2008] Lambert, A.J.; Buckingham, J.A.; Boysen, H.M.; Brand, M.D. Diphenyleneiodonium acutely inhibits reactive oxygen species production by mitochondrial complex I during reverse, but not forward electron transport (2008), Biochim. Biophys. Acta, 1777, 397-403.
[Coe 2007] Coe, K.J.; Jia, Y.; Ho, H.K.; Rademacher, P.; Bammler, T.K.; Beyer, R.P.; Farin, F.M.; Woodke, L.; Plymate, S.R.; Fausto, N.; Nelson, S.D. Comparison of the cytotoxicity of the nitroaromatic drug flutamide to its cyano analogue in the hepatocyte cell line TAMH: evidence for complex I inhibition and mitochondrial dysfunction using toxicogenomic screening (2007), Chem. Res. Toxicol., 20, 1277-1290.
[Folbergrova 2007] Folbergrova, J.; Jesina, P.; Drahota, Z.; Lisy, V.; Haugvicova, R.; Vojtiskova, A.; Houstek, J. Mitochondrial complex I inhibition in cerebral cortex of immature rats following homocysteic acid-induced seizures (2007), Exp. Neurol., 204, 597-609.
[Li 2007] Li, Y.; DAurelio, M.; Deng, J.H.; Park, J.S.; Manfredi, G.; Hu, P.; Lu, J.; Bai, Y. An assembled complex IV maintains the stability and activity of complex I in mammalian mitochondria (2007), J. Biol. Chem., 282, 17557-17562.
[Radeke 2007] Radeke, H.; Hanson, K.; Yalamanchili, P.; Hayes, M.; Zhang, Z.Q.; Azure, M.; Yu, M.; Guaraldi, M.; Kagan, M.; Robinson, S.; Casebier, D. Synthesis and biological evaluation of the mitochondrial complex 1 inhibitor 2-[4-(4-fluorobutyl)benzylsulfanyl]-3-methylchromene-4-one as a potential cardiac positron emission tomography tracer (2007), J. Med. Chem., 50, 4304-4315.
[Calabrese 2007] Calabrese, V.; Mancuso, C.; Ravagna, A.; Perluigi, M.; Cini, C.; De Marco, C.; Butterfield, D.A.; Stella, A.M. In vivo induction of heat shock proteins in the substantia nigra following L-DOPA administration is associated with increased activity of mitochondrial complex I and nitrosative stress in rats: regulation by glutathione redox state (2007), J. Neurochem., 101, 709-717.
[Yadava 2007] Yadava, N.; Nicholls, D.G. Spare respiratory capacity rather than oxidative stress regulates glutamate excitotoxicity after partial respiratory inhibition of mitochondrial complex I with rotenone (2007), J. Neurosci., 27, 7310-7317.
[Alvira 2007] Alvira, D.; Yeste-Velasco, M.; Folch, J.; Casadesus, G.; Smith, M.A.; Pallas, M.; Camins, A. Neuroprotective effects of caffeine against complex I inhibition-induced apoptosis are mediated by inhibition of the Atm/p53/E2F-1 path in cerebellar granule neurons (2007), J. Neurosci. Res., 85, 3079-3088.
[Behrouz 2007] Behrouz, B.; Drolet, R.E.; Sayed, Z.A.; Lookingland, K.J.; Goudreau, J.L. Unique responses to mitochondrial complex I inhibition in tuberoinfundibular dopamine neurons may impart resistance to toxic insult (2007), Neuroscience, 147, 592-598.
[Munoz 2008] Munoz, J.; Fernandez-Irigoyen, J.; Santamaria, E.; Parbel, A.; Obeso, J.; Corrales, F.J. Mass spectrometric characterization of mitochondrial complex I NDUFA10 variants (2008), Proteomics, 8, 1898-1908.
[Yang 2015] Yang, X.Y.; He, K.; Pan, C.S.; Li, Q.; Liu, Y.Y.; Yan, L.; Wei, X.H.; Hu, B.H.; Chang, X.; Mao, X.W.; Huang, D.D.; Wang, L.J.; Hu, S.W.; Jiang, Y.; Wang, G.C.; Fan, J.Y.; Fan, T.P.; Han, J.Y. 3, 4-dihydroxyl-phenyl lactic acid restores NADH dehydrogenase 1 alpha subunit 10 to ameliorate cardiac reperfusion injury (2015), Sci. Rep., 5, 10739 .